Drug: Valproate sodium (USAN)
KEGG drug D00710
Also called: Sodium valproate (JP19); Depakene (TN); Selenica (TN)

Properties
Formula: C8H15O2. Na
Exact mass: 166.0970
Mol weight: 166.19

Efficacy
Anticonvulsant, Antimanic, Antimigraine, Antiepileptic

Targets
ABAT
SSADH
GAD
CACNA1-T

Pathways of the targets
Calcium signaling pathway (hsa04020)
GABAergic synapse (hsa04727)

Class
Cardiovascular agent
DG01575  Calcium channel blocker
DG01573  Calcium channel T type blocker
Neuropsychiatric agent
DG03199  Antiepileptic agent
DG02035  Fatty acid antiepileptic

Classification
Anatomical Therapeutic Chemical (ATC) classification > N NERVOUS SYSTEM > N03 ANTIEPILEPTICS > N03A ANTIEPILEPTICS > N03AG Fatty acid derivatives > N03AG01 Valproic acid
USP drug classification > Anticonvulsants > Anticonvulsants, Other > Valproic Acid
USP drug classification > Antimigraine Agents > Antimigraine Agents, Other > Valproic Acid
USP drug classification > Bipolar Agents > Mood Stabilizers > Valproic Acid
Therapeutic category of drugs in Japan > 1  Agents affecting nervous system and sensory organs > 11  Agents affecting central nervous system > 113  Antiepileptics > 1139  Others
Therapeutic category of drugs in Japan > 1  Agents affecting nervous system and sensory organs > 11  Agents affecting central nervous system > 117  Psychotropics > 1179  Others
Drug groups > Cardiovascular agent > DG01575  Calcium channel blocker > DG01573  Calcium channel T type blocker > DG00849  Valproic acid
Drug groups > Neuropsychiatric agent > DG03199  Antiepileptic agent > DG02035  Fatty acid antiepileptic > DG00849  Valproic acid
Drug classes > Neuropsychiatric agent > DG03199  Antiepileptic agent
Target-based classification of drugs > Ion channels > Voltage-gated ion channels > Calcium channels > CACNA1-T
Target-based classification of drugs > Enzymes > Oxidoreductases (EC1) > Dehydrogenases > SSADH
Target-based classification of drugs > Enzymes > Transferases (EC2) > Aminotransferase > ABAT
Target-based classification of drugs > Enzymes > Lyases (EC4) > Carboxy-lyases > GAD
Drugs listed in the Japanese Pharmacopoeia > Chemicals
Pharmacogenomic biomarkers [br08341.html] > Polymorphisms and mutations affecting drug response

Comment
Fatty acid derivative
Therapeutic category: 1139 1179
ATC code: N03AG01
Chemical structure group: DG00849
Product (DG00849): D00399<US> D00304<US> D00710<JP/US>

Cross-references
CAS: 1069-66-5
PubChem: 7847775
ChEBI: 9925
LigandBox: D00710
NIKKAJI: J7.236B
